BioModels MODEL1111240000: Huthmacher2010_MetabolicNetwork_P.falciparum (part 8 of 9)

Publication: PMID 20807400

This model is from the article:
Antimalarial drug targets in Plasmodium falciparum predicted by stage-specific metabolic network analysis.
Huthmacher C, Hoppe A, Bulik S, Holzhütter HG. BMC Syst Biol. 2010 Aug 31;4:120. 20807400 ,
Abstract:
BACKGROUND:
Despite enormous efforts to combat malaria the disease still afflicts up to half a billion people each year of which more than one million die. Currently no approved vaccine is available and resistances to antimalarials are widely spread. Hence, new antimalarial drugs are urgently needed. RESULTS:
Here, we present a computational analysis of the metabolism of Plasmodium falciparum, the deadliest malaria pathogen. We assembled a compartmentalized metabolic model and predicted life cycle stage specific metabolism with the help of a flux balance approach that integrates gene expression data. Predicted metabolite exchanges between parasite and host were found to be in good accordance with experimental findings when the parasite's metabolic network was embedded into that of its host (erythrocyte). Knock-out simulations identified 307 indispensable metabolic reactions within the parasite. 35 out of 57 experimentally demonstrated essential enzymes were recovered and another 16 enzymes, if additionally the assumption was made that nutrient uptake from the host cell is limited and all reactions catalyzed by the inhibited enzyme are blocked. This predicted set of putative drug targets, shown to be enriched with true targets by a factor of at least 2.75, was further analyzed with respect to homology to human enzymes, functional similarity to therapeutic targets in other organisms and their predicted potency for prophylaxis and disease treatment. CONCLUSIONS:
The results suggest that the set of essential enzymes predicted by our flux balance approach represents a promising starting point for further drug development.

932. Q00182_m: 3 mRNA_m + 0.02 Glutaminyl-tRNA [mitochondrion] + 0.03 L-Methionyl-tRNA [mitochondrion] + 0.09 L-Phenylalanyl-tRNA(Phe) [mitochondrion] + 0.04 L-Alanyl-tRNA [mitochondrion] + 0.06 L-Valyl-tRNA(Val) [mitochondrion] + 0.04 L-Prolyl-tRNA(Pro) [mitochondrion] + 0.03 L-Histidyl-tRNA(His) [mitochondrion] + 0.02 L-Arginyl-tRNA(Arg) [mitochondrion] + 0.02 L-Glutamyl-tRNA(Glu) [mitochondrion] + 0.09 L-Seryl-tRNA(Ser) [mitochondrion] + 0.12 L-Isoleucyl-tRNA(Ile) [mitochondrion] + 0.06 L-Tyrosyl-tRNA(Tyr) [mitochondrion] + 0.14 L-Leucyl-tRNA [mitochondrion] + 0.02 L-Aspartyl-tRNA(Asp) [mitochondrion] + 0.02 L-Cysteinyl-tRNA(Cys) [mitochondrion] + 0.07 L-Threonyl-tRNA(Thr) [mitochondrion] + 0.04 L-Asparaginyl-tRNA(Asn) [mitochondrion] + 0.06 Glycyl-tRNA(Gly) [mitochondrion] + 0.02 L-Lysyl-tRNA [mitochondrion] + 0.02 L-Tryptophanyl-tRNA(Trp) [mitochondrion] + 2 GTP [mitochondrion] <=> 0.02 tRNA(Lys) [mitochondrion] + 0.03 tRNA(Met) [mitochondrion] + 0.02 tRNA(Asp) [mitochondrion] + 0.09 tRNA(Ser) [mitochondrion] + 0.06 tRNA(Tyr) [mitochondrion] + 0.06 tRNA(Gly) [mitochondrion] + 0.07 tRNA(Thr) [mitochondrion] + Protein [mitochondrion] + 0.04 tRNA(Ala) [mitochondrion] + 0.02 tRNA(Arg) [mitochondrion] + 0.14 tRNA(Leu) [mitochondrion] + 0.42 GMP [mitochondrion] + 0.09 tRNA(Phe) [mitochondrion] + 0.04 tRNA(Pro) [mitochondrion] + 1.23 UMP [mitochondrion] + 2 Orthophosphate [mitochondrion] + 0.93 AMP [mitochondrion] + 0.02 tRNA(Glu) [mitochondrion] + 0.04 tRNA(Asn) [mitochondrion] + 0.12 tRNA(Ile) [mitochondrion] + 0.02 tRNA(Cys) [mitochondrion] + 0.03 tRNA(His) [mitochondrion] + 0.02 tRNA(Trp) [mitochondrion] + 0.06 tRNA(Val) [mitochondrion] + 2 GDP [mitochondrion] + 0.42 CMP [mitochondrion] + 0.02 tRNA(Gln) [mitochondrion]
933. Q00155_n: 0.403 dTTP [nucleus] + 0.097 dCTP [nucleus] + 0.097 dGTP [nucleus] + 0.403 dATP [nucleus] <=> Pyrophosphate [nucleus] + DNA [nucleus]
934. T309: tRNA(Asn) [cytosol] <=> tRNA(Asn) [apicoplast]
935. Q00113_c: 5,10-methylenetetrahydrofolate polyglutamate + NADP+ [cytosol] <=> 5,10-methenyl-H4PteGlu(n) + NADPH [cytosol] + H+ [cytosol]
936. R05637_a: 2-Phospho-4-(cytidine 5'-diphospho)-2-C-methyl-D-erythritol <=> 2-C-Methyl-D-erythritol 2,4-cyclodiphosphate + CMP [apicoplast]
937. R00130_a: Dephospho-CoA [apicoplast] + ATP [apicoplast] <=> ADP [apicoplast] + CoA [apicoplast]
938. T261: dTTP [cytosol] <=> dTTP [apicoplast]
939. Q00194_c: Protein [cytosol] <=> Thioredoxin [cytosol]
940. Q00103_c: FADH2 [cytosol] + NAD+ [cytosol] <=> H+ [cytosol] + NADH [cytosol] + FAD [cytosol]
941. Q00195_c: NADP+ [cytosol] + Thioredoxin [cytosol] + active-thioredoxin-reductase <=> NADPH [cytosol] + H+ [cytosol] + Oxidized thioredoxin [cytosol]
942. R04988_m: 2-Octaprenyl-6-hydroxyphenol + S-Adenosyl-L-methionine [mitochondrion] <=> S-Adenosyl-L-homocysteine [mitochondrion] + 2-Octaprenyl-6-methoxyphenol
943. R00009_v: 2 H2O2 [food_vacuole] <=> Oxygen [food_vacuole] + 2 H2O [food_vacuole]
944. R03943_a: N-Methyltyramine [apicoplast] + S-Adenosyl-L-methionine [apicoplast] <=> Hordenine [apicoplast] + S-Adenosyl-L-homocysteine [apicoplast]
945. T388: GDP [cytosol] <=> GDP [mitochondrion]
946. R01870_c: Orotidine 5'-phosphate + Pyrophosphate [cytosol] <=> 5-Phospho-alpha-D-ribose 1-diphosphate [cytosol] + Orotate [cytosol]
947. Q00116_c: Palmitoyl-CoA [cytosol] + Protein L-cysteine [cytosol] <=> CoA [cytosol] + C17202_c
948. R04230_c: ATP [cytosol] + L-Cysteine [cytosol] + D-4'-Phosphopantothenate <=> Pyrophosphate [cytosol] + AMP [cytosol] + (R)-4'-Phosphopantothenoyl-L-cysteine
949. R04217_c: N2-Succinyl-L-ornithine + 2-Oxoglutarate [cytosol] <=> N-Succinyl-L-glutamate 5-semialdehyde + L-Glutamate [cytosol]
950. T207: L-Proline [food_vacuole] <=> L-Proline [cytosol]
951. T164: Sodium [cytosol] + ATP [cytosol] <=> Orthophosphate [cytosol] + Sodium [apicoplast] + ADP [cytosol]
952. Q00094_c: Genistein [cytosol] + Dimethylallyl diphosphate [cytosol] <=> Pyrophosphate [cytosol] + lupiwighteone [cytosol]
953. R02240_c: 1,2-Diacyl-sn-glycerol [cytosol] + ATP [cytosol] <=> Phosphatidate [cytosol] + ADP [cytosol]
954. R03460_c: Shikimate 3-phosphate + Phosphoenolpyruvate [cytosol] <=> 5-O-(1-Carboxyvinyl)-3-phosphoshikimate + Orthophosphate [cytosol]
955. T12: L-Lysine [cytosol_host] <=> L-Lysine [cytosol]
956. R02570_m: Enzyme N6-(dihydrolipoyl)lysine [mitochondrion] + Succinyl-CoA [mitochondrion] <=> CoA [mitochondrion] + [Dihydrolipoyllysine-residue succinyltransferase]S-succinyldihydrolipoyllysine
957. R04509_c: 4-Amino-2-methyl-5-phosphomethylpyrimidine + ATP [cytosol] <=> 2-Methyl-4-amino-5-hydroxymethylpyrimidine diphosphate + ADP [cytosol]
958. R02147_c: Orthophosphate [cytosol] + Guanosine [cytosol] <=> alpha-D-Ribose 1-phosphate + Guanine [cytosol]
959. R05555_c: Isopentenyl diphosphate [cytosol] + trans,trans-Farnesyl diphosphate [cytosol] <=> Pyrophosphate [cytosol] + trans,trans,cis-Geranylgeranyl diphosphate [cytosol]
960. Q00138_er: EtN-P6-ManAlpha1-2ManAlpha1-6ManAlpha1-4GlcN-PI-Palm [endoplasmic_reticulum] + Dolichyl phosphate D-mannose [endoplasmic_reticulum] <=> Dolichyl phosphate [endoplasmic_reticulum] + EtN-P6-ManAlpha1-2ManAlpha1-2ManAlpha1-6ManAlpha1-4GlcN-PI-Palm [endoplasmic_reticulum]
961. Q00015_a: 4 Cytochrome c [apicoplast] + Oxygen [apicoplast] <=> H+-pumped [apicoplast] + 4 Cytochrome c oxidized [apicoplast] + 2 H2O [apicoplast]
962. R00961_er: IDP [endoplasmic_reticulum] + H2O [endoplasmic_reticulum] <=> IMP [endoplasmic_reticulum] + Orthophosphate [endoplasmic_reticulum]
963. R01931_m: Thiosulfate + Cyanide <=> Sulfite [mitochondrion] + Thiocyanate
964. R01701_m: Enzyme N6-(lipoyl)lysine [mitochondrion] + 3-Methyl-2-oxobutanoic acid <=> CO2 [mitochondrion] + [Dihydrolipoyllysine-residue (2-methylpropanoyl)transferase]S-(2-methylpropanoyl)dihydrolipoyllysine
965. T200: L-Leucine [food_vacuole] <=> L-Leucine [cytosol]
966. R02493_c: ATP [cytosol] + Pyridoxamine <=> Pyridoxamine phosphate + ADP [cytosol]
967. R00328_er: H2O [endoplasmic_reticulum] + GDP [endoplasmic_reticulum] <=> Orthophosphate [endoplasmic_reticulum] + GMP [endoplasmic_reticulum]
968. R03005_c: ATP [cytosol] + Nicotinate D-ribonucleotide <=> Pyrophosphate [cytosol] + Deamino-NAD+
969. R02568_c: D-Fructose 1-phosphate <=> D-Glyceraldehyde + Glycerone phosphate [cytosol]
970. R02093_m: ATP [mitochondrion] + dTDP [mitochondrion] <=> dTTP [mitochondrion] + ADP [mitochondrion]
971. R01281_c: L-Serine [cytosol] + Palmitoyl-CoA [cytosol] <=> CoA [cytosol] + CO2 [cytosol] + 3-Dehydrosphinganine [cytosol]
972. R00332_c: GMP [cytosol] + ATP [cytosol] <=> GDP [cytosol] + ADP [cytosol]
973. R03656_a: tRNA(Ile) [apicoplast] + ATP [apicoplast] + L-Isoleucine [apicoplast] <=> AMP [apicoplast] + Pyrophosphate [apicoplast] + L-Isoleucyl-tRNA(Ile) [apicoplast]
974. R02569_a: Acetyl-CoA [apicoplast] + Enzyme N6-(dihydrolipoyl)lysine [apicoplast] <=> CoA [apicoplast] + [Dihydrolipoyllysine-residue acetyltransferase]S-acetyldihydrolipoyllysine [apicoplast]
975. R05329_c: [eIF5A-precursor]-lysine + Spermidine [cytosol] <=> 1,3-Diaminopropane + [eIF5A-precursor]-deoxyhypusine
976. R01940_m: Enzyme N6-(lipoyl)lysine [mitochondrion] + 2-Oxoadipate <=> CO2 [mitochondrion] + S-Glutaryldihydrolipoamide [mitochondrion]
977. T67: R-S-Glutathione [cytosol] + ATP [cytosol] <=> R-S-Glutathione [cytosol_host] + Orthophosphate [cytosol] + ADP [cytosol]
978. T393: CDP [cytosol] <=> CDP [nucleus]
979. R08229_c: 5-FU + alpha-D-Ribose 1-phosphate <=> C16633_c + Orthophosphate [cytosol]
980. R00299_c: ATP [cytosol] + D-Glucose [cytosol] <=> ADP [cytosol] + D-Glucose 6-phosphate
981. T244: tRNA(Ser) [nucleus] <=> tRNA(Ser) [cytosol]
982. R04286_c: 2-Amino-4-hydroxy-6-(erythro-1,2,3-trihydroxypropyl)dihydropteridinetriphosphate <=> Triphosphate + 6-Pyruvoyltetrahydropterin
983. R07235_m: 3-Demethylubiquinone-9 + S-Adenosyl-L-methionine [mitochondrion] <=> S-Adenosyl-L-homocysteine [mitochondrion] + Ubiquinone-9
984. R01325_m: Citrate <=> cis-Aconitate + H2O [mitochondrion]
985. R03655_m: L-Histidine [mitochondrion] + ATP [mitochondrion] + tRNA(His) [mitochondrion] <=> Pyrophosphate [mitochondrion] + AMP [mitochondrion] + L-Histidyl-tRNA(His) [mitochondrion]
986. T101: Tetradecanoic acid [cytosol_host] <=> Tetradecanoic acid [cytosol]
987. R06517_c: Sphinganine + Acyl-CoA [cytosol] <=> CoA [cytosol] + Dihydroceramide
988. T314: tRNA(Gly) [cytosol] <=> tRNA(Gly) [apicoplast]
989. Q00018_c: Ubiquinone [cytosol] + (R)-Lactate [cytosol] <=> Ubiquinol [cytosol] + Pyruvate [cytosol]
990. R07764_a: 3-Hydroxyoctadecanoyl-[acp] [apicoplast] <=> (2E)-Octadecenoyl-[acp] [apicoplast] + H2O [apicoplast]
991. R01015_c: (2R)-2-Hydroxy-3-(phosphonooxy)-propanal [cytosol] <=> Glycerone phosphate [cytosol]
992. R02705_c: ATP [cytosol] + N-Acetyl-D-mannosamine <=> N-Acetyl-D-mannosamine 6-phosphate + ADP [cytosol]
993. R00081_c: 4 Ferrocytochrome c + Oxygen [cytosol] <=> 2 H2O [cytosol] + 4 Ferricytochrome c
994. R00086_a: ATP [apicoplast] + H2O [apicoplast] <=> ADP [apicoplast] + Orthophosphate [apicoplast]
995. R03992_c: Glycylpeptide + Tetradecanoyl-CoA <=> N-Tetradecanoylglycylpeptide + CoA [cytosol]
996. R00016_c: 2 D-Glucose 1-phosphate <=> D-Glucose 1,6-bisphosphate + D-Glucose [cytosol]
997. Q00096_c: NAD+ [cytosol] + Dihydrolipoate [cytosol] <=> H+ [cytosol] + Lipoate [cytosol] + NADH [cytosol]
998. R02326_m: ATP [mitochondrion] + dCDP [mitochondrion] <=> ADP [mitochondrion] + dCTP [mitochondrion]
999. T177: Coproporphyrinogen III [mitochondrion] <=> Coproporphyrinogen III [cytosol]
1000. R02619_c: 3-Sulfino-L-alanine + 2-Oxoglutarate [cytosol] <=> L-Glutamate [cytosol] + 3-Sulfinylpyruvate
1001. T222: dTTP [cytosol] <=> dTTP [nucleus]
1002. R01132_c: Pyrophosphate [cytosol] + IMP [cytosol] <=> 5-Phospho-alpha-D-ribose 1-diphosphate [cytosol] + Hypoxanthine [cytosol]
1003. R04543_a: (3R)-3-Hydroxypalmitoyl-[acyl-carrier protein] [apicoplast] + NADP+ [apicoplast] <=> H+ [apicoplast] + NADPH [apicoplast] + 3-Oxohexadecanoyl-[acp]
1004. R01497_c: UDP-glucose [cytosol] + N-Acylsphingosine [cytosol] <=> UDP [cytosol] + Glucosylceramide
1005. R01699_a: Pyruvate [apicoplast] + Enzyme N6-(lipoyl)lysine [apicoplast] <=> CO2 [apicoplast] + [Dihydrolipoyllysine-residue acetyltransferase]S-acetyldihydrolipoyllysine [apicoplast]
1006. T333: L-Aspartate [mitochondrion] + L-Glutamate [cytosol] <=> L-Glutamate [mitochondrion] + L-Aspartate [cytosol]
1007. T110: Acetyl-CoA [cytosol] <=> Acetyl-CoA [golgi]
1008. R04968_a: Tetradecanoyl-[acp] + Malonyl-[acyl-carrier protein] [apicoplast] <=> CO2 [apicoplast] + 3-Oxohexadecanoyl-[acp] + Acyl-carrier protein [apicoplast]
1009. R04428_c: (3R)-3-Hydroxybutanoyl-[acyl-carrier protein] [cytosol] <=> But-2-enoyl-[acyl-carrier protein] [cytosol] + H2O [cytosol]
1010. T365: Linoleate [apicoplast] <=> Linoleate [cytosol]
1011. R07765_a: NADH [apicoplast] + H+ [apicoplast] + (2E)-Octadecenoyl-[acp] [apicoplast] <=> Stearoyl-[acyl-carrier protein] [apicoplast] + NAD+ [apicoplast]
1012. Q00142_a: Oxygen [apicoplast] + 2 H+ [apicoplast] + 2 Ferrocytochrome b5 [apicoplast] + Palmitoyl-CoA [apicoplast] <=> 2 Ferricytochrome b5 [apicoplast] + (9Z)-Hexadecenoyl-CoA [apicoplast] + 2 H2O [apicoplast]
1013. R04777_a: Glycine [apicoplast] + 4-Hydroxyphenylacetyl-CoA <=> CoA [apicoplast] + 4-Hydroxyphenylacetylglycine
1014. R00161_c: ATP [cytosol] + FMN [cytosol] <=> Pyrophosphate [cytosol] + FAD [cytosol]
1015. R03661_c: ATP [cytosol] + tRNA(Pro) [cytosol] + L-Proline [cytosol] <=> L-Prolyl-tRNA(Pro) [cytosol] + Pyrophosphate [cytosol] + AMP [cytosol]
1016. R03938_n: Histone-L-lysine [nucleus] + S-Adenosyl-L-methionine [nucleus] <=> S-Adenosyl-L-homocysteine [nucleus] + Histone N6-methyl-L-lysine
1017. R01706_a: Hexadecanoyl-[acp] [apicoplast] + H2O [apicoplast] <=> Hexadecanoic acid [apicoplast] + Acyl-carrier protein [apicoplast]
1018. Q00119_a: CoA [apicoplast] + (9Z)-Octadecenoic acid [apicoplast] + ATP [apicoplast] <=> Oleoyl-CoA [apicoplast] + AMP [apicoplast] + Pyrophosphate [apicoplast]
1019. Q00154_a: Protein [apicoplast] + Fe-S complex [apicoplast] <=> Fe-S-protein [apicoplast]
1020. R03552_c: Acetyl-CoA [cytosol] + Histone-L-lysine [cytosol] <=> CoA [cytosol] + Acetylhistone
1021. R02918_c: ATP [cytosol] + tRNA(Tyr) [cytosol] + L-Tyrosine [cytosol] <=> L-Tyrosyl-tRNA(Tyr) [cytosol] + Pyrophosphate [cytosol] + AMP [cytosol]
1022. R01397_a: L-Aspartate [apicoplast] + Carbamoyl phosphate [apicoplast] <=> N-Carbamoyl-L-aspartate [apicoplast] + Orthophosphate [apicoplast]
1023. Q00167_n: 0.35 UTP [nucleus] + 0.22 GTP [nucleus] + 0.26 ATP [nucleus] + 0.17 CTP [nucleus] <=> Pyrophosphate [nucleus] + tRNA(His) [nucleus]
1024. T180: Dipeptide [food_vacuole] <=> Dipeptide [cytosol]
1025. T402: NH3 [apicoplast] <=> NH3 [cytosol]
1026. Q00139_a: EtN-P6-ManAlpha1-2ManAlpha1-6ManAlpha1-4GlcN-PI-Palm [apicoplast] + EtN-P6-ManAlpha1-2ManAlpha1-2ManAlpha1-6ManAlpha1-4GlcN-PI-Palm [apicoplast] + Protein [apicoplast] <=> GPI-protein [apicoplast]
1027. R06364_c: 1-Alkyl-2-acylglycerol + CDP-ethanolamine <=> 1-Alkyl-2-acylglycerophosphoethanolamine + CMP [cytosol]
1028. T286: tRNA(Tyr) [cytosol] <=> tRNA(Tyr) [mitochondrion]
1029. R08162_a: C16520_a + H2O [apicoplast] <=> (9Z)-Hexadecenoic acid [apicoplast] + Acyl-carrier protein [apicoplast]
1030. Q00071_er: Oxygen [endoplasmic_reticulum] + Reduced ferredoxin [endoplasmic_reticulum] + Stearoyl-[acyl-carrier protein] [endoplasmic_reticulum] <=> 2 H2O [endoplasmic_reticulum] + Oxidized ferredoxin [endoplasmic_reticulum] + Oleoyl-[acyl-carrier protein] [endoplasmic_reticulum]
1031. Q00120_a: CoA [apicoplast] + Linoleate [apicoplast] + ATP [apicoplast] <=> AMP [apicoplast] + Pyrophosphate [apicoplast] + Linoleoyl-CoA [apicoplast]
1032. R03146_c: 2 Ferricytochrome b1 + Formate [cytosol] <=> 2 Ferrocytochrome b1 + 2 H+ [cytosol] + CO2 [cytosol]
1033. R00105_c: ATP [cytosol] + NADH [cytosol] <=> NADPH [cytosol] + ADP [cytosol]
1034. Q00070_c: 2 H2O [cytosol] + GDP-L-galactose <=> L-Galactose + GMP [cytosol] + Orthophosphate [cytosol]
1035. R08240_c: NAD+ [cytosol] + H2O [cytosol] + 9-(5-Phospho-1-ribofuranosyl)-6-mercaptopurine <=> H+ [cytosol] + C16618_c + NADH [cytosol]
1036. T174: Lipoate [cytosol] <=> Lipoate [mitochondrion]
1037. R00253_c: ATP [cytosol] + L-Glutamate [cytosol] + NH3 [cytosol] <=> L-Glutamine [cytosol] + Orthophosphate [cytosol] + ADP [cytosol]
1038. R04955_a: Hexanoyl-[acp] + NAD+ [apicoplast] <=> NADH [apicoplast] + H+ [apicoplast] + trans-Hex-2-enoyl-[acp] [apicoplast]
1039. T195: Cytidine [cytosol_host] <=> Cytidine [cytosol]
1040. R00927_c: Acetyl-CoA [cytosol] + Propanoyl-CoA [cytosol] <=> CoA [cytosol] + 2-Methylacetoacetyl-CoA
1041. R00102_c: NAD+ [cytosol] + H2O [cytosol] <=> ADP-ribose + Nicotinamide [cytosol]
1042. R01004_c: H2O [cytosol] + Dolichyl diphosphate [cytosol] <=> Orthophosphate [cytosol] + Dolichyl phosphate [cytosol]
1043. R00137_c: Nicotinamide D-ribonucleotide + ATP [cytosol] <=> Pyrophosphate [cytosol] + NAD+ [cytosol]
1044. R07461_a: C15813 [apicoplast] + C15812 [apicoplast] <=> C15814 [apicoplast]
1045. R03035_c: Pantetheine 4'-phosphate + ATP [cytosol] <=> Pyrophosphate [cytosol] + Dephospho-CoA [cytosol]
1046. R01799_c: CTP [cytosol] + Phosphatidate [cytosol] <=> Pyrophosphate [cytosol] + CDP-diacylglycerol [cytosol]
1047. T269: L-Isoleucine [cytosol] <=> L-Isoleucine [mitochondrion]
1048. R03875_n: Protein lysine [nucleus] + S-Adenosyl-L-methionine [nucleus] <=> Protein N6-methyl-L-lysine + S-Adenosyl-L-homocysteine [nucleus]
1049. R02283_c: N-Acetylornithine + 2-Oxoglutarate [cytosol] <=> N-Acetyl-L-glutamate 5-semialdehyde + L-Glutamate [cytosol]
1050. R03394_c: D-myo-Inositol 1,4,5-trisphosphate + H2O [cytosol] <=> Orthophosphate [cytosol] + 1D-myo-Inositol 1,4-bisphosphate
1051. R00830_m: Glycine [mitochondrion] + Succinyl-CoA [mitochondrion] <=> 5-Aminolevulinate [mitochondrion] + CoA [mitochondrion] + CO2 [mitochondrion]
1052. R04463_c: L-Glutamine [cytosol] + ATP [cytosol] + H2O [cytosol] + 5'-Phosphoribosyl-N-formylglycinamide <=> 2-(Formamido)-N1-(5'-phosphoribosyl)acetamidine + Orthophosphate [cytosol] + L-Glutamate [cytosol] + ADP [cytosol]
1053. T235: tRNA(Glu) [nucleus] <=> tRNA(Glu) [cytosol]
1054. T293: tRNA(Glu) [cytosol] <=> tRNA(Glu) [mitochondrion]
1055. R00086_c: ATP [cytosol] + H2O [cytosol] <=> Orthophosphate [cytosol] + ADP [cytosol]
1056. T302: tRNA(Ser) [cytosol] <=> tRNA(Ser) [mitochondrion]
1057. T373: CMP [cytosol] <=> CMP [mitochondrion]
1058. R01621_c: Orthophosphate [cytosol] + D-Xylulose 5-phosphate <=> H2O [cytosol] + Acetyl phosphate + (2R)-2-Hydroxy-3-(phosphonooxy)-propanal [cytosol]
1059. R03530_m: ATP [mitochondrion] + dIDP [mitochondrion] <=> dITP [mitochondrion] + ADP [mitochondrion]
1060. R05586_a: CoA [apicoplast] + 3-Oxopimeloyl-CoA <=> Acetyl-CoA [apicoplast] + Glutaryl-CoA [apicoplast]
1061. Q00185_a: Linoleoyl-[acyl-carrier protein] + H2O [apicoplast] <=> Linoleate [apicoplast] + Acyl-carrier protein [apicoplast]
1062. R03361_c: 1-Phosphatidyl-D-myo-inositol + ATP [cytosol] <=> ADP [cytosol] + 1-Phosphatidyl-1D-myo-inositol 4-phosphate
1063. Q00165_n: 0.28 UTP [nucleus] + 0.26 GTP [nucleus] + 0.22 ATP [nucleus] + 0.24 CTP [nucleus] <=> Pyrophosphate [nucleus] + tRNA(Glu) [nucleus]
1064. T17: L-Serine [cytosol_host] <=> L-Serine [cytosol]
1065. R01909_c: ATP [cytosol] + Pyridoxine <=> Pyridoxine phosphate + ADP [cytosol]
1066. T290: tRNA(Asp) [cytosol] <=> tRNA(Asp) [mitochondrion]
1067. R01135_c: GTP [cytosol] + L-Aspartate [cytosol] + IMP [cytosol] <=> GDP [cytosol] + Orthophosphate [cytosol] + N6-(1,2-Dicarboxyethyl)-AMP
1068. T61: ATP [cytosol] + ADP [cytosol_host] <=> ADP [cytosol] + ATP [cytosol_host]
1069. R00575_c: HCO3- [cytosol] + L-Glutamine [cytosol] + 2 ATP [cytosol] + H2O [cytosol] <=> Carbamoyl phosphate [cytosol] + Orthophosphate [cytosol] + L-Glutamate [cytosol] + 2 ADP [cytosol]
1070. R05506_a: CoA [apicoplast] + Benzoyl acetyl-CoA <=> Acetyl-CoA [apicoplast] + S-Benzoate coenzyme A
1071. R04534_a: (3R)-3-Hydroxydecanoyl-[acyl-carrier protein] [apicoplast] + NADP+ [apicoplast] <=> NADPH [apicoplast] + 3-Oxodecanoyl-[acp]
1072. R01082_m: (S)-Malate [mitochondrion] <=> Fumarate [mitochondrion] + H2O [mitochondrion]
1073. R00184_c: P1,P4-Bis(5'-adenosyl) tetraphosphate + H2O [cytosol] <=> AMP [cytosol] + ATP [cytosol]
1074. R03540_c: Maleic acid + NH3 [cytosol] <=> H2O [cytosol] + Maleamate
1075. T137: Orthophosphate [apicoplast] + (2R)-2-Hydroxy-3-(phosphonooxy)-propanal [cytosol] <=> (2R)-2-Hydroxy-3-(phosphonooxy)-propanal [apicoplast] + Orthophosphate [cytosol]
1076. R07770_m: ATP [mitochondrion] + Lipoate [mitochondrion] <=> Pyrophosphate [mitochondrion] + Lipoyl-AMP
1077. T342: D-Glucosamine 6-phosphate [apicoplast] <=> D-Glucosamine 6-phosphate [cytosol]
1078. R07390_m: 2 Phosphatidylglycerol [mitochondrion] <=> Cardiolipin [mitochondrion] + Glycerol [mitochondrion]
1079. R00768_a: D-Fructose 6-phosphate [apicoplast] + L-Glutamine [apicoplast] <=> D-Glucosamine 6-phosphate [apicoplast] + L-Glutamate [apicoplast]
1080. R00851_m: Acyl-CoA [mitochondrion] + sn-Glycerol 3-phosphate [mitochondrion] <=> CoA [mitochondrion] + 1-Acyl-sn-glycerol 3-phosphate [mitochondrion]
1081. R03347_c: ADP [cytosol] + Nicotinate D-ribonucleotide <=> ATP [cytosol] + Nicotinate D-ribonucleoside
1082. T237: tRNA(His) [nucleus] <=> tRNA(His) [cytosol]
1083. T248: Dolichyl phosphate D-mannose [cytosol] <=> Dolichyl phosphate D-mannose [endoplasmic_reticulum]
1084. R00345_c: Orthophosphate [cytosol] + Oxaloacetate [cytosol] <=> Phosphoenolpyruvate [cytosol] + H2O [cytosol] + CO2 [cytosol]
1085. R02746_c: 1-Acyl-sn-glycero-3-phosphocholine [cytosol] + H2O [cytosol] <=> Fatty acid [cytosol] + sn-glycero-3-Phosphocholine [cytosol]
1086. R00100_m: 2 Ferricytochrome b5 [mitochondrion] + NADH [mitochondrion] + H+ [mitochondrion] <=> 2 Ferrocytochrome b5 [mitochondrion] + NAD+ [mitochondrion]
1087. R01920_c: S-Adenosylmethioninamine + Putrescine [cytosol] <=> Spermidine [cytosol] + 5'-Methylthioadenosine
1088. R03270_a: 2-(alpha-Hydroxyethyl)thiamine diphosphate + Enzyme N6-(lipoyl)lysine [apicoplast] <=> Thiamin diphosphate [apicoplast] + [Dihydrolipoyllysine-residue acetyltransferase]S-acetyldihydrolipoyllysine [apicoplast]
1089. R06260_c: G10596_c + Dolichyl phosphate D-mannose [cytosol] <=> G10597_c + Dolichyl phosphate [cytosol]
1090. R03663_m: tRNA(Thr) [mitochondrion] + L-Threonine [mitochondrion] + ATP [mitochondrion] <=> Pyrophosphate [mitochondrion] + AMP [mitochondrion] + L-Threonyl-tRNA(Thr) [mitochondrion]
1091. R05918_er: Palmitoyl-CoA [endoplasmic_reticulum] + 6-(alpha-D-Glucosaminyl)-1-phosphatidyl-1D-myo-inositol [endoplasmic_reticulum] <=> CoA [endoplasmic_reticulum] + G00145_er
1092. T114: UMP [golgi] + UDP-N-acetyl-D-glucosamine [cytosol] <=> UDP-N-acetyl-D-glucosamine [golgi] + UMP [cytosol]
1093. R05201_m: 2-Hydroxypropylphosphonate [mitochondrion] + Aquacob(III)alamin [mitochondrion] <=> Phosphonoacetaldehyde [mitochondrion] + H+ [mitochondrion] + Methylcobalamin [mitochondrion] + H2O [mitochondrion]
1094. R05578_c: tRNA(Glu) [cytosol] + ATP [cytosol] + L-Glutamate [cytosol] <=> AMP [cytosol] + Pyrophosphate [cytosol] + L-Glutamyl-tRNA(Glu) [cytosol]
1095. R05633_a: CTP [apicoplast] + 2-C-Methyl-D-erythritol 4-phosphate <=> Pyrophosphate [apicoplast] + 4-(Cytidine 5'-diphospho)-2-C-methyl-D-erythritol
1096. T73: Biopterin [cytosol_host] <=> Biopterin [cytosol]
1097. R03662_m: ATP [mitochondrion] + L-Serine [mitochondrion] + tRNA(Ser) [mitochondrion] <=> L-Seryl-tRNA(Ser) [mitochondrion] + Pyrophosphate [mitochondrion] + AMP [mitochondrion]
1098. R04216_er: Dolichyl diphosphooligosaccharide [endoplasmic_reticulum] + Protein asparagine [endoplasmic_reticulum] <=> Dolichyl diphosphate [endoplasmic_reticulum] + Glycoprotein with the oligosaccharide chain attached by N-glycosyllinkage to protein L-asparagine [endoplasmic_reticulum]
1099. R04989_m: Oxygen [mitochondrion] + NADPH [mitochondrion] + 2-Octaprenyl-6-methoxyphenol <=> 2-Octaprenyl-6-methoxy-1,4-benzoquinone + NADP+ [mitochondrion] + H2O [mitochondrion]
1100. R01195_m: Reduced ferredoxin [mitochondrion] + NADP+ [mitochondrion] <=> NADPH [mitochondrion] + H+ [mitochondrion] + Oxidized ferredoxin [mitochondrion]
1101. T141: H+ [cytosol] + L-Alanine [cytosol] <=> H+ [apicoplast] + L-Alanine [apicoplast]
1102. T396: UDP [cytosol] <=> UDP [nucleus]
1103. T326: 3-Dehydrosphinganine [apicoplast] <=> 3-Dehydrosphinganine [cytosol]
1104. T345: Sulfite [cytosol] <=> Sulfite [apicoplast]
1105. R00036_a: 2 5-Aminolevulinate [apicoplast] <=> Porphobilinogen [apicoplast] + 2 H2O [apicoplast]
1106. Q00151_v: Oxyhemoglobin [food_vacuole] + H2O [food_vacuole] <=> 0.01 L-Cysteine [food_vacuole] + 0.02 L-Methionine [food_vacuole] + 0.12 L-Leucine [food_vacuole] + 0.05 L-Proline [food_vacuole] + 0.07 L-Histidine [food_vacuole] + 0.0035 Ferriprotoporphyrin_IX [food_vacuole] + 0.04 L-Glutamate [food_vacuole] + 0.05 L-Phenylalanine [food_vacuole] + 0.08 L-Lysine [food_vacuole] + 0.03 L-Asparagine [food_vacuole] + 0.12 L-Alanine [food_vacuole] + 0.02 L-Tyrosine [food_vacuole] + 0.05 L-Aspartate [food_vacuole] + 0.11 L-Valine [food_vacuole] + 0.02 L-Arginine [food_vacuole] + 0.01 L-Tryptophan [food_vacuole] + 0.05 L-Threonine [food_vacuole] + 0.01 L-Glutamine [food_vacuole] + 0.07 Glycine [food_vacuole] + 0.05 L-Serine [food_vacuole]
1107. R02222_er: Oxygen [endoplasmic_reticulum] + Stearoyl-CoA [endoplasmic_reticulum] + 2 Ferrocytochrome b5 [endoplasmic_reticulum] + 2 H+ [endoplasmic_reticulum] <=> Oleoyl-CoA [endoplasmic_reticulum] + H2O [endoplasmic_reticulum] + 2 Ferricytochrome b5 [endoplasmic_reticulum]
1108. T336: Isopentenyl diphosphate [cytosol] <=> Isopentenyl diphosphate [mitochondrion]
1109. T7: Inosine [cytosol_host] <=> Inosine [cytosol]
1110. T34: L-Isoleucine [cytosol_host] <=> L-Isoleucine [cytosol]
1111. R01001_c: L-Cystathionine + H2O [cytosol] <=> L-Cysteine [cytosol] + 2-Oxobutanoate + NH3 [cytosol]
1112. R06238_c: alpha-D-Mannosyl-beta-D-mannosyl-diacetylchitobiosyldiphosphodolichol + GDP-mannose [cytosol] <=> GDP [cytosol] + G00005_c
1113. T65: ATP [cytosol] + Calcium [cytosol] <=> Calcium [cytosol_host] + Orthophosphate [cytosol] + ADP [cytosol]
1114. R07035_a: 2 Glutathione [apicoplast] + 15(S)-HPETE [apicoplast] <=> (15S)-15-Hydroxy-5,8,11-cis-13-trans-eicosatetraenoate [apicoplast] + Glutathione disulfide [apicoplast] + H2O [apicoplast]
1115. R04544_a: (3R)-3-Hydroxypalmitoyl-[acyl-carrier protein] [apicoplast] <=> trans-Hexadec-2-enoyl-[acp] [apicoplast] + H2O [apicoplast]
1116. R00937_c: Tetrahydrofolate [cytosol] + 2 NAD+ [cytosol] <=> Folate [cytosol] + 2 H+ [cytosol] + 2 NADH [cytosol]
1117. R07460_c: L-Cysteine [cytosol] + C15811 [cytosol] <=> C15812 [cytosol] + L-Alanine [cytosol]
1118. Q00104_c: 3-methyl-1-hydroxybutylthiamine diphosphate + Lipoamide [cytosol] <=> S-(3-Methylbutanoyl)-dihydrolipoamide + Thiamin diphosphate [cytosol]
1119. Q00157_n: 0.33 UTP [nucleus] + 0.27 GTP [nucleus] + 0.19 ATP [nucleus] + 0.21 CTP [nucleus] <=> Pyrophosphate [nucleus] + C16636_n
1120. Q00089_c: 2'-Hydroxygenistein [cytosol] + Dimethylallyl diphosphate [cytosol] <=> Luteone [cytosol] + Pyrophosphate [cytosol]
1121. T80: ATP [cytosol] + Copper [cytosol] + H2O [cytosol] <=> Copper [cytosol_host] + Orthophosphate [cytosol] + ADP [cytosol]
1122. R00118_a: NADP+ [apicoplast] + H2O [apicoplast] <=> Orthophosphate [apicoplast] + NAD+ [apicoplast]
1123. Q00019_a: Geranylgeranyl diphosphate [apicoplast] + Protein L-cysteine [apicoplast] <=> Pyrophosphate [apicoplast] + a S-geranylgeranyl protein [apicoplast]
1124. R00289_c: D-Glucose 1-phosphate + UTP [cytosol] <=> UDP-glucose [cytosol] + Pyrophosphate [cytosol]
1125. R07771_m: Protein [mitochondrion] + Lipoyl-AMP <=> AMP [mitochondrion] + Protein N6-(lipoyl)lysine [mitochondrion]
1126. R00955_c: UDP-glucose [cytosol] + D-Galactose 1-phosphate <=> D-Glucose 1-phosphate + UDP-D-galactose [cytosol]
1127. T329: CoA [cytosol] <=> CoA [mitochondrion]
1128. R02093_c: ATP [cytosol] + dTDP [cytosol] <=> dTTP [cytosol] + ADP [cytosol]
1129. R00704_c: NAD+ [cytosol] + (R)-Lactate [cytosol] <=> H+ [cytosol] + Pyruvate [cytosol] + NADH [cytosol]
1130. R07600_m: Enzyme N6-(lipoyl)lysine [mitochondrion] + 2-Methyl-1-hydroxypropyl-ThPP <=> Thiamin diphosphate [mitochondrion] + [Dihydrolipoyllysine-residue (2-methylpropanoyl)transferase]S-(2-methylpropanoyl)dihydrolipoyllysine
1131. R00430_c: GTP [cytosol] + Pyruvate [cytosol] <=> GDP [cytosol] + Phosphoenolpyruvate [cytosol]
1132. R03284_c: Glycine [cytosol] + 4-Trimethylammoniobutanal <=> 3-Hydroxy-N6,N6,N6-trimethyl-L-lysine
1133. R00965_c: Orotidine 5'-phosphate <=> UMP [cytosol] + CO2 [cytosol]
1134. R00722_c: ATP [cytosol] + IDP [cytosol] <=> ITP [cytosol] + ADP [cytosol]
1135. R04568_a: (3R)-3-Hydroxytetradecanoyl-[acyl-carrier protein] [apicoplast] <=> trans-Tetradec-2-enoyl-[acp] [apicoplast] + H2O [apicoplast]
1136. R03778_c: Acetyl-CoA [cytosol] + Octanoyl-CoA [cytosol] <=> 3-Oxodecanoyl-CoA + CoA [cytosol]
1137. R05916_c: 1-Phosphatidyl-D-myo-inositol + UDP-N-acetyl-D-glucosamine [cytosol] <=> G00143_c + UDP [cytosol]
1138. R03663_a: tRNA(Thr) [apicoplast] + L-Threonine [apicoplast] + ATP [apicoplast] <=> AMP [apicoplast] + L-Threonyl-tRNA(Thr) [apicoplast] + Pyrophosphate [apicoplast]
1139. T317: tRNA(Leu) [cytosol] <=> tRNA(Leu) [apicoplast]
1140. R00653_a: N-Formyl-L-methionine + H2O [apicoplast] <=> Formate [apicoplast] + L-Methionine [apicoplast]
1141. R00621_m: Thiamin diphosphate [mitochondrion] + 2-Oxoglutarate [mitochondrion] <=> CO2 [mitochondrion] + 3-Carboxy-1-hydroxypropyl-ThPP
1142. R01234_c: H2O [cytosol] + 3',5'-Cyclic GMP <=> GMP [cytosol]
1143. R00310_m: Protoporphyrin + Fe2+ [mitochondrion] <=> 2 H+ [mitochondrion] + Heme [mitochondrion]
1144. R00103_c: NAD+ [cytosol] + H2O [cytosol] <=> Nicotinamide D-ribonucleotide + AMP [cytosol]
1145. R00842_m: NAD+ [mitochondrion] + sn-Glycerol 3-phosphate [mitochondrion] <=> Glycerone phosphate [mitochondrion] + NADH [mitochondrion] + H+ [mitochondrion]